Pathway figure: Fanconi anemia pathway of DNA repair
Paper: Fanconi anemia pathway as a prospective target for cancer intervention. Wenjun Liu, et al. Cell Biosci. 2020;10:39. PMC7075017, F1
Possible Homo sapiens genes, matched automatically to the figure's text: RAD52, FANCA, ID2, TRAIP, FAAP20, RAD51, FANCD2, REV1, FANCI, LIG3, PARP1, POLE, FAN1, BLM, DNA2, EXO1, MRE11, LIG4, XRCC4

Caption: The Fanconi anemia pathway of DNA repair. a Repair of ICL in replicative phase starts with convergence of two replication forks surrounding the ICL site. b FANCM/FAAP24 complex recognizes the X shaped DNA structure and recruits other members of the FA core complex and FAAPs. Monoubiquitination of the ID2 complex represents the step of activation of the FA pathway. c ID2 recruits FAN1 and structure specific nucleases for incision surrounding the ICL sites to unhook the damage. d Translesion synthesis polymerases REV1/pol ζ bypass the unhooked ICL damage. The unhooked ICL remnant will be subsequently repaired by NER. e Double strand break intermediates can be repaired via four sub-pathways of DNA DSB repair depending on the result of end resection
